Caption: Chemical structures of pifithrin-α, XI, XII, XII and their synthetic pathway.
Paper: From Riluzole to Dexpramipexole via Substituted-Benzothiazole Derivatives for Amyotrophic Lateral Sclerosis Disease Treatment: Case Studies. Serge Mignani, et al. Molecules. 2020 Aug;25(15):3320. PMC7435757, S3
Pathway figure: Chemical structures of pifithrinA, XI, XII, XII and their synthetic pathway
